Reaction: Acyl-CoA + 1-Organyl-2-lyso-sn-glycero-3-phosphocholine <-> Coenzyme A + 1-Radyl-2-acyl-sn-glycero-3-phosphocholine (SABIO-RK)